geraniol (part 1 of 2)
Mus musculus, Comparative Toxicogenomics Database, MeSH C007836

Geraniol results in decreased expression of protein:
- Kdr, Mki67, Pcna (PMID 26154255)
- Hmgcr (PMID 24875281)
- Nos2 (PMID 20506077)

Geraniol results in increased expression of mRNA:
- Hmgcr, Ldlr, Vldlr (PMID 26141755)

Geraniol results in decreased expression of mRNA:
- Acaca (PMID 26141755)
- Nos2 (PMID 20506077)

Geraniol results in increased secretion of protein:
- Gcg, Ins1 (PMID 29070885)

Geraniol results in decreased phosphorylation of protein:
- Mapk1, Mapk3 (PMID 26154255)

Geraniol results in increased expression of protein modified form:
- Casp3 (PMID 26154255)

Interactions in context:
- geraniol inhibits the reaction [lipopolysaccharide, E coli O55-B5 results in increased expression of BAX protein] (PMID 29050341)
- geraniol inhibits the reaction [[Probenecid co-treated with 1-Methyl-4-phenyl-1,2,3,6-tetrahydropyridine] results in increased expression of BAX mRNA] (PMID 24768735)
- geraniol inhibits the reaction [[Probenecid co-treated with 1-Methyl-4-phenyl-1,2,3,6-tetrahydropyridine] results in increased expression of BAX protein] (PMID 24768735)
- geraniol inhibits the reaction [[Tetradecanoylphorbol Acetate co-treated with 9,10-Dimethyl-1,2-benzanthracene] results in decreased expression of BAX protein] (PMID 22760862)
- geraniol inhibits the reaction [lipopolysaccharide, E coli O55-B5 results in decreased expression of BCL2 protein] (PMID 29050341)
- geraniol inhibits the reaction [[Probenecid co-treated with 1-Methyl-4-phenyl-1,2,3,6-tetrahydropyridine] results in decreased expression of BCL2 mRNA] (PMID 24768735)
- geraniol inhibits the reaction [[Probenecid co-treated with 1-Methyl-4-phenyl-1,2,3,6-tetrahydropyridine] results in decreased expression of BCL2 protein] (PMID 24768735)
- geraniol inhibits the reaction [[Tetradecanoylphorbol Acetate co-treated with 9,10-Dimethyl-1,2-benzanthracene] results in increased expression of BCL2 protein] (PMID 22760862)
- geraniol inhibits the reaction [1-Methyl-4-phenyl-1,2,3,6-tetrahydropyridine results in decreased expression of BDNF mRNA] (PMID 23943375)
- geraniol inhibits the reaction [1-Methyl-4-phenyl-1,2,3,6-tetrahydropyridine results in decreased expression of BDNF protein] (PMID 23943375)
- geraniol inhibits the reaction [lipopolysaccharide, E coli O55-B5 results in increased expression of CASP3 protein] (PMID 29050341)
- geraniol inhibits the reaction [[Probenecid co-treated with 1-Methyl-4-phenyl-1,2,3,6-tetrahydropyridine] results in increased expression of CASP9 mRNA] (PMID 24768735)
- geraniol inhibits the reaction [[Probenecid co-treated with 1-Methyl-4-phenyl-1,2,3,6-tetrahydropyridine] results in increased expression of CASP9 protein] (PMID 24768735)
- geraniol inhibits the reaction [9,10-Dimethyl-1,2-benzanthracene results in decreased expression of CAT protein] (PMID 23033690)
- geraniol inhibits the reaction [[Probenecid co-treated with 1-Methyl-4-phenyl-1,2,3,6-tetrahydropyridine] results in increased activity of CAT protein] (PMID 24768735)
- geraniol inhibits the reaction [Tetradecanoylphorbol Acetate results in decreased activity of CAT protein] (PMID 22760862)
- geraniol inhibits the reaction [Tetradecanoylphorbol Acetate results in decreased expression of CAT protein] (PMID 23399806)
- geraniol inhibits the reaction [[Probenecid co-treated with 1-Methyl-4-phenyl-1,2,3,6-tetrahydropyridine] results in increased expression of COX7C mRNA] (PMID 24768735)
- geraniol inhibits the reaction [Dietary Fats results in increased expression of CYBB protein] (PMID 27107694)
- geraniol inhibits the reaction [[Probenecid co-treated with 1-Methyl-4-phenyl-1,2,3,6-tetrahydropyridine] results in increased expression of CYC1 protein] (PMID 24768735)
- geraniol inhibits the reaction [Tetradecanoylphorbol Acetate results in decreased expression of G6PD protein] (PMID 23399806)
- geraniol inhibits the reaction [1-Methyl-4-phenyl-1,2,3,6-tetrahydropyridine results in decreased expression of GDNF mRNA] (PMID 23943375)
- geraniol inhibits the reaction [1-Methyl-4-phenyl-1,2,3,6-tetrahydropyridine results in decreased expression of GDNF protein] (PMID 23943375)
- geraniol inhibits the reaction [9,10-Dimethyl-1,2-benzanthracene results in decreased expression of GSR protein] (PMID 23033690)
- geraniol inhibits the reaction [Tetradecanoylphorbol Acetate results in decreased expression of GSR protein] (PMID 23399806)
- geraniol inhibits the reaction [Tetradecanoylphorbol Acetate results in increased activity of GSR protein] (PMID 22760862)
- [Tetradecanoylphorbol Acetate co-treated with 9,10-Dimethyl-1,2-benzanthracene co-treated with geraniol] affects the localization of HRAS protein (PMID 22760862)
- geraniol inhibits the reaction [Dietary Fats results in increased expression of ICAM1 protein] (PMID 27107694)
- geraniol inhibits the reaction [Dextran Sulfate results in increased expression of IFNG protein] (PMID 26973525)
- geraniol inhibits the reaction [Dextran Sulfate results in increased expression of IL10 protein] (PMID 26973525)
- geraniol inhibits the reaction [Dextran Sulfate results in increased expression of IL17A protein] (PMID 26973525)
- geraniol inhibits the reaction [[Alendronate co-treated with Lovastatin co-treated with lipopolysaccharide, E coli O55-B5] results in increased secretion of IL18 protein] (PMID 21430599)
- geraniol promotes the reaction [lonafarnib inhibits the reaction [[Alendronate co-treated with Lovastatin co-treated with lipopolysaccharide, E coli O55-B5] results in increased secretion of IL18 protein]] (PMID 21430599)
- geraniol promotes the reaction [manumycin inhibits the reaction [[Alendronate co-treated with Lovastatin co-treated with lipopolysaccharide, E coli O55-B5] results in increased secretion of IL18 protein]] (PMID 21430599)
- geraniol promotes the reaction [tipifarnib inhibits the reaction [[Alendronate co-treated with Lovastatin co-treated with lipopolysaccharide, E coli O55-B5] results in increased secretion of IL18 protein]] (PMID 21430599)
- 2-chloro-5-nitrobenzanilide inhibits the reaction [geraniol inhibits the reaction [[lipopolysaccharide, E coli O55-B5 co-treated with Galactosamine] results in increased expression of IL1B protein]] (PMID 30550845)
- geraniol inhibits the reaction [[Alendronate co-treated with Lipopolysaccharides] results in increased expression of IL1B protein] (PMID 20304105)
- geraniol inhibits the reaction [[Alendronate co-treated with Lovastatin co-treated with lipopolysaccharide, E coli O55-B5] results in increased secretion of IL1B protein] (PMID 21430599)
- geraniol inhibits the reaction [Dextran Sulfate results in increased expression of IL1B protein] (PMID 26190278, 26973525)
- geraniol inhibits the reaction [[lipopolysaccharide, E coli O55-B5 co-treated with Galactosamine] results in increased expression of IL1B protein] (PMID 30550845)
- geraniol inhibits the reaction [lipopolysaccharide, E coli O55-B5 results in increased expression of IL1B mRNA] (PMID 29050341)
- geraniol inhibits the reaction [lipopolysaccharide, E coli O55-B5 results in increased expression of IL1B protein] (PMID 29050341)
- geraniol inhibits the reaction [ovalbumin-alum results in increased expression of and results in increased secretion of IL1B protein] (PMID 30254419)
- geraniol inhibits the reaction [[Pamidronate co-treated with Acetylmuramyl-Alanyl-Isoglutamine] results in increased secretion of IL1B protein] (PMID 21282739)
- geraniol inhibits the reaction [[Pamidronate co-treated with lipopolysaccharide, E coli O55-B5] results in increased secretion of IL1B protein] (PMID 21282739)
- geraniol inhibits the reaction [Tetradecanoylphorbol Acetate results in increased expression of IL1B protein] (PMID 23399806)
- geraniol promotes the reaction [lonafarnib inhibits the reaction [[Alendronate co-treated with Lovastatin co-treated with lipopolysaccharide, E coli O55-B5] results in increased secretion of IL1B protein]] (PMID 21430599)
- geraniol promotes the reaction [manumycin inhibits the reaction [[Alendronate co-treated with Lovastatin co-treated with lipopolysaccharide, E coli O55-B5] results in increased secretion of IL1B protein]] (PMID 21430599)
- geraniol promotes the reaction [tipifarnib inhibits the reaction [[Alendronate co-treated with Lovastatin co-treated with lipopolysaccharide, E coli O55-B5] results in increased secretion of IL1B protein]] (PMID 21430599)
- geraniol inhibits the reaction [Dextran Sulfate results in increased expression of IL6 protein] (PMID 26190278, 26973525)
- geraniol inhibits the reaction [Dietary Fats results in increased expression of IL6 protein] (PMID 27107694)
- geraniol inhibits the reaction [lipopolysaccharide, E coli O55-B5 results in increased expression of IL6 mRNA] (PMID 29050341)
- geraniol inhibits the reaction [lipopolysaccharide, E coli O55-B5 results in increased expression of IL6 protein] (PMID 29050341)
- geraniol inhibits the reaction [Tetradecanoylphorbol Acetate results in increased expression of IL6 protein] (PMID 23399806)
- geraniol inhibits the reaction [1-Methyl-4-phenyl-1,2,3,6-tetrahydropyridine results in increased expression of MAOB protein] (PMID 24103762)
- geraniol inhibits the reaction [[Tetradecanoylphorbol Acetate co-treated with 9,10-Dimethyl-1,2-benzanthracene] results in increased phosphorylation of MAPK1 protein] (PMID 22760862)
- geraniol inhibits the reaction [[Tetradecanoylphorbol Acetate co-treated with 9,10-Dimethyl-1,2-benzanthracene] results in increased phosphorylation of MAPK3 protein] (PMID 22760862)
- 2-chloro-5-nitrobenzanilide inhibits the reaction [geraniol inhibits the reaction [[lipopolysaccharide, E coli O55-B5 co-treated with Galactosamine] results in increased activity of MPO protein]] (PMID 30550845)
- geraniol inhibits the reaction [Dextran Sulfate results in increased expression of MPO protein] (PMID 26190278)
- geraniol inhibits the reaction [[lipopolysaccharide, E coli O55-B5 co-treated with Galactosamine] results in increased activity of MPO protein] (PMID 30550845)
- geraniol inhibits the reaction [Dextran Sulfate results in increased phosphorylation of NFKBIA protein] (PMID 26190278)
- geraniol inhibits the reaction [[lipopolysaccharide, E coli O55-B5 co-treated with Galactosamine] results in increased expression of NFKBIA mRNA] (PMID 30550845)
- geraniol inhibits the reaction [[lipopolysaccharide, E coli O55-B5 co-treated with Galactosamine] results in increased expression of NFKBIA protein modified form] (PMID 30550845)
- geraniol inhibits the reaction [lipopolysaccharide, E coli O55-B5 results in increased expression of NFKBIA protein modified form] (PMID 29050341)
- geraniol inhibits the reaction [Lipopolysaccharides results in increased degradation of NFKBIA protein] (PMID 20506077)
- geraniol inhibits the reaction [Dextran Sulfate results in increased expression of NOS2 protein] (PMID 26190278)
- geraniol inhibits the reaction [lipopolysaccharide, E coli O55-B5 results in increased expression of NOS2 protein] (PMID 29050341)
- geraniol inhibits the reaction [Tetradecanoylphorbol Acetate results in increased expression of ODC1 protein] (PMID 22760862)
- geraniol inhibits the reaction [[lipopolysaccharide, E coli O55-B5 co-treated with Galactosamine] results in decreased expression of PPARG mRNA] (PMID 30550845)
- geraniol inhibits the reaction [[lipopolysaccharide, E coli O55-B5 co-treated with Galactosamine] results in decreased expression of PPARG protein] (PMID 30550845)
- geraniol inhibits the reaction [Dextran Sulfate results in increased expression of PTGS2 mRNA] (PMID 26973525)
- geraniol inhibits the reaction [Dextran Sulfate results in increased expression of PTGS2 protein] (PMID 26190278)
- geraniol inhibits the reaction [lipopolysaccharide, E coli O55-B5 results in increased expression of PTGS2 protein] (PMID 29050341)
- geraniol inhibits the reaction [Lipopolysaccharides results in increased expression of PTGS2 mRNA] (PMID 20506077)
- geraniol inhibits the reaction [Lipopolysaccharides results in increased expression of PTGS2 protein] (PMID 20506077)
- geraniol inhibits the reaction [Tetradecanoylphorbol Acetate results in increased expression of PTGS2 protein] (PMID 22760862, 23399806)
- geraniol inhibits the reaction [[Tetradecanoylphorbol Acetate co-treated with 9,10-Dimethyl-1,2-benzanthracene] results in increased expression of RAF1 protein] (PMID 22760862)
- geraniol inhibits the reaction [Dextran Sulfate results in increased expression of and affects the localization of and results in increased activity of RELA protein] (PMID 26190278)
- geraniol inhibits the reaction [[lipopolysaccharide, E coli O55-B5 co-treated with Galactosamine] results in increased expression of RELA mRNA] (PMID 30550845)
- geraniol inhibits the reaction [[lipopolysaccharide, E coli O55-B5 co-treated with Galactosamine] results in increased expression of RELA protein modified form] (PMID 30550845)
- geraniol inhibits the reaction [lipopolysaccharide, E coli O55-B5 results in increased expression of RELA protein modified form] (PMID 29050341)
- geraniol inhibits the reaction [Tetradecanoylphorbol Acetate results in increased expression of RELA protein] (PMID 23399806)
- geraniol inhibits the reaction [1-Methyl-4-phenyl-1,2,3,6-tetrahydropyridine results in decreased expression of SLC18A2 protein] (PMID 23943375)
- geraniol inhibits the reaction [1-Methyl-4-phenyl-1,2,3,6-tetrahydropyridine results in decreased expression of SLC6A3 protein] (PMID 23943375)
- geraniol inhibits the reaction [1-Methyl-4-phenyl-1,2,3,6-tetrahydropyridine results in increased expression of SNCA mRNA] (PMID 24103762)
- geraniol inhibits the reaction [1-Methyl-4-phenyl-1,2,3,6-tetrahydropyridine results in increased expression of SNCA protein] (PMID 24103762)
- geraniol inhibits the reaction [1-Methyl-4-phenyl-1,2,3,6-tetrahydropyridine results in decreased expression of TH protein] (PMID 23943375)
- geraniol inhibits the reaction [lipopolysaccharide, E coli O55-B5 results in increased expression of TLR4 mRNA] (PMID 29050341)
- geraniol inhibits the reaction [lipopolysaccharide, E coli O55-B5 results in increased expression of TLR4 protein] (PMID 29050341)
- 2-chloro-5-nitrobenzanilide inhibits the reaction [geraniol inhibits the reaction [[lipopolysaccharide, E coli O55-B5 co-treated with Galactosamine] results in increased expression of TNF protein]] (PMID 30550845)
- geraniol inhibits the reaction [[Alendronate co-treated with Lovastatin co-treated with lipopolysaccharide, E coli O55-B5] results in increased secretion of TNF protein] (PMID 21430599)
- geraniol inhibits the reaction [Dextran Sulfate results in increased expression of TNF protein] (PMID 26190278, 26973525)
- geraniol inhibits the reaction [[lipopolysaccharide, E coli O55-B5 co-treated with Galactosamine] results in increased expression of TNF protein] (PMID 30550845)
- geraniol inhibits the reaction [lipopolysaccharide, E coli O55-B5 results in increased expression of TNF mRNA] (PMID 29050341)
- geraniol inhibits the reaction [lipopolysaccharide, E coli O55-B5 results in increased expression of TNF protein] (PMID 29050341)
- geraniol inhibits the reaction [Tetradecanoylphorbol Acetate results in increased expression of TNF protein] (PMID 23399806)
- geraniol promotes the reaction [lonafarnib inhibits the reaction [[Alendronate co-treated with Lovastatin co-treated with lipopolysaccharide, E coli O55-B5] results in increased secretion of TNF protein]] (PMID 21430599)
- geraniol promotes the reaction [manumycin inhibits the reaction [[Alendronate co-treated with Lovastatin co-treated with lipopolysaccharide, E coli O55-B5] results in increased secretion of TNF protein]] (PMID 21430599)
- geraniol promotes the reaction [tipifarnib inhibits the reaction [[Alendronate co-treated with Lovastatin co-treated with lipopolysaccharide, E coli O55-B5] results in increased secretion of TNF protein]] (PMID 21430599)
- geraniol inhibits the reaction [Dietary Fats results in increased expression of VCAM1 protein] (PMID 27107694)

Effects on cell and tissue processes:
- geraniol results in decreased activation of protein kinase B activity, in Endothelial Cells, Cell Line (PMID 26154255)
- geraniol inhibits the reaction [[Pamidronate co-treated with Acetylmuramyl-Alanyl-Isoglutamine] results in increased acute-phase response], in Serum (PMID 21282739)
- [geraniol results in increased negative regulation of delayed rectifier potassium channel activity] which results in decreased A-type (transient outward) potassium channel activity, in Heart Ventricles, Myocytes, Cardiac, Cells, Cultured (PMID 24862086)
- geraniol inhibits the reaction [Acetic Acid results in increased behavioral response to acetic acid induced pain], in Body Regions (PMID 27277137)
- geraniol inhibits the reaction [Formaldehyde results in increased behavioral response to formalin induced pain], in Body Regions (PMID 27277137)
- geraniol affects cholesterol homeostasis, in Plasma (PMID 26141755)
- [geraniol affects cholesterol homeostasis] which results in decreased abundance of Cholesterol, in Plasma (PMID 26141755)
- geraniol results in decreased cholesterol homeostasis, in Serum (PMID 24875281)
- [geraniol results in decreased cholesterol homeostasis] which results in decreased abundance of Cholesterol, in Serum (PMID 24875281)
- geraniol inhibits the reaction [[Pamidronate co-treated with Acetylmuramyl-Alanyl-Isoglutamine] affects cholesterol metabolic process], in Serum (PMID 21282739)
- [geraniol inhibits the reaction [[Pamidronate co-treated with Acetylmuramyl-Alanyl-Isoglutamine] affects cholesterol metabolic process]] which results in decreased abundance of Cholesterol, in Serum (PMID 21282739)
- geraniol inhibits the reaction [Tetradecanoylphorbol Acetate results in increased DNA biosynthetic process], in Skin (PMID 22760862)
- geraniol inhibits the reaction [1-Methyl-4-phenyl-1,2,3,6-tetrahydropyridine results in increased dopamine metabolic process], in Corpus Striatum (PMID 23943375)
- geraniol inhibits the reaction [1-Methyl-4-phenyl-1,2,3,6-tetrahydropyridine results in increased dopamine metabolic process], in Substantia Nigra (PMID 24103762)
- geraniol inhibits the reaction [[1-Methyl-4-phenyl-1,2,3,6-tetrahydropyridine results in increased dopamine metabolic process] which results in decreased abundance of 3,4-Dihydroxyphenylacetic Acid], in Corpus Striatum (PMID 23943375)
- geraniol inhibits the reaction [[1-Methyl-4-phenyl-1,2,3,6-tetrahydropyridine results in increased dopamine metabolic process] which results in decreased abundance of 3,4-Dihydroxyphenylacetic Acid], in Substantia Nigra (PMID 24103762)
- geraniol inhibits the reaction [[1-Methyl-4-phenyl-1,2,3,6-tetrahydropyridine results in increased dopamine metabolic process] which results in decreased abundance of Dopamine], in Corpus Striatum (PMID 23943375)
- geraniol inhibits the reaction [[1-Methyl-4-phenyl-1,2,3,6-tetrahydropyridine results in increased dopamine metabolic process] which results in decreased abundance of Dopamine], in Substantia Nigra (PMID 24103762)
- geraniol inhibits the reaction [[1-Methyl-4-phenyl-1,2,3,6-tetrahydropyridine results in increased dopamine metabolic process] which results in decreased abundance of Homovanillic Acid], in Corpus Striatum (PMID 23943375)
- geraniol inhibits the reaction [[1-Methyl-4-phenyl-1,2,3,6-tetrahydropyridine results in increased dopamine metabolic process] which results in decreased abundance of Homovanillic Acid], in Substantia Nigra (PMID 24103762)
- geraniol inhibits the reaction [Dietary Fats results in decreased fatty acid homeostasis], in Serum (PMID 27107694)
- geraniol inhibits the reaction [[Dietary Fats results in decreased fatty acid homeostasis] which results in increased abundance of Fatty Acids], in Serum (PMID 27107694)
- Blood Glucose promotes the reaction [geraniol results in increased glucose homeostasis], in Plasma (PMID 29070885)
- Blood Glucose promotes the reaction [[geraniol results in increased glucose homeostasis] which results in decreased abundance of Blood Glucose], in Plasma (PMID 29070885)
- geraniol results in increased glucose homeostasis, in Plasma (PMID 29070885)
- [geraniol results in increased glucose homeostasis] which results in decreased abundance of Blood Glucose, in Plasma (PMID 29070885)
- GLP1R protein promotes the reaction [geraniol results in increased glucose homeostasis], in Plasma (PMID 29070885)
- GLP1R protein promotes the reaction [[geraniol results in increased glucose homeostasis] which results in decreased abundance of Blood Glucose], in Plasma (PMID 29070885)
- geraniol inhibits the reaction [Tetradecanoylphorbol Acetate results in decreased glutathione biosynthetic process], in Skin (PMID 22760862)
